Pathway: Secondary metabolite biosynthesis
Organism: Cladonia grayi (Gray's cup lichen)

Class: Secondary metabolite biosynthesis

Member: Grayanic acid biosynthesis cluster O-methyltransferase, UniProt E9KMQ4, EC 2.1.1.-
  Function: Non-reducing polyketide synthase; part of the gene cluster that mediates the biosynthesis of orcinol depsidone grayanic acid (GRA), the only major secondary metabolite known in C.grayi (PubMed:21289108). The first step consists in the ring and depside synthesis by PKS16 leading to 4-O-demethylsphaerophorin, involving different orcinol-like rings, one with acetyl CoA and the other with octanoyl CoA as the starter (Probable). Further depsidone formation by the GRA cluster-specific cytochrome P450 leads to 4-O-demethylgrayanic acid (Probable). Finally, the cluster specific O-methyltransferase probably converts the 4-O-demethylgrayanic acid into grayanic acid (Probable).
  Evidence for the pathway: curator inference (PMID:21289108)
Member: Grayanic acid biosynthesis cluster cytochrome P450 monooxygenase, gene P450, UniProt E9KMQ3, EC 1.-.-.-
  Cofactors: heme
  Location: Membrane; Single-pass membrane protein
  Function: Non-reducing polyketide synthase; part of the gene cluster that mediates the biosynthesis of orcinol depsidone grayanic acid (GRA), the only major secondary metabolite known in C.grayi (PubMed:21289108). The first step consists in the ring and depside synthesis by PKS16 leading to 4-O-demethylsphaerophorin, involving different orcinol-like rings, one with acetyl CoA and the other with octanoyl CoA as the starter (Probable). Further depsidone formation by the GRA cluster-specific cytochrome P450 leads to 4-O-demethylgrayanic acid (Probable). Finally, the cluster specific O-methyltransferase probably converts the 4-O-demethylgrayanic acid into grayanic acid (Probable).
  Evidence for the pathway: curator inference (PMID:21289108)
Member: Non-reducing polyketide synthase PKS16, gene PKS16, UniProt E9KMQ2, EC 2.3.1.-
  Function: Non-reducing polyketide synthase; part of the gene cluster that mediates the biosynthesis of orcinol depsidone grayanic acid (GRA), the only major secondary metabolite known in C.grayi (PubMed:21289108). The first step consists in the ring and depside synthesis by PKS16 leading to 4-O-demethylsphaerophorin, involving different orcinol-like rings, one with acetyl CoA and the other with octanoyl CoA as the starter (Probable). Further depsidone formation by the GRA cluster-specific cytochrome P450 leads to 4-O-demethylgrayanic acid (Probable). Finally, the cluster specific O-methyltransferase probably converts the 4-O-demethylgrayanic acid into grayanic acid (Probable).
  Evidence for the pathway: curator inference (PMID:21289108)
